Regulator: SPT20
Species: Saccharomyces cerevisiae S288C
Database: Saccharomyces Genome Database
Regulator gene: YOL148C, Spt20p

Targets (406):
- SNR54 (snR54), ncRNA: microarray RNA expression level
- SNR59 (snR59), ncRNA: microarray RNA expression level
- EFB1 (YAL003W), translation elongation factor 1 subunit beta: microarray RNA expression level
- YAL004W: microarray RNA expression level
- ERP2 (YAL007C), Erp2p: microarray RNA expression level
- CYS3 (YAL012W), cystathionine gamma-lyase CYS3: microarray RNA expression level
- MAK16 (YAL025C), ribosome biosynthesis protein MAK16: microarray RNA expression level
- CDC19 (YAL038W), pyruvate kinase CDC19: microarray RNA expression level
- CLN3 (YAL040C), cyclin CLN3: microarray RNA expression level
- ERV46 (YAL042W), retrograde cargo receptor ERV46: microarray RNA expression level
- BDH1 (YAL060W), (R,R)-butanediol dehydrogenase: microarray RNA expression level
- NUP60 (YAR002W), FG-nucleoporin NUP60: microarray RNA expression level
- YAR009C, truncated gag-pol fusion protein: microarray RNA expression level
- YAR010C, gag protein: microarray RNA expression level
- ADE1 (YAR015W), phosphoribosylaminoimidazolesuccinocarboxamide synthase: microarray RNA expression level
- KIN3 (YAR018C), serine/threonine protein kinase KIN3: microarray RNA expression level
- UIP3 (YAR027W), DUP240 family protein UIP3: microarray RNA expression level
- KTD1 (YAR028W), DUP240 family protein: microarray RNA expression level
- PHO11 (YAR071W), acid phosphatase PHO11: microarray RNA expression level
- YAR075W: microarray RNA expression level
- HTB2 (YBL002W), histone H2B: microarray RNA expression level
- YBL005W-A, gag protein: microarray RNA expression level
- YBL005W-B, gag-pol fusion protein: microarray RNA expression level
- NCL1 (YBL024W), tRNA (cytosine-C5-)-methyltransferase: microarray RNA expression level
- RPL19B (YBL027W), 60S ribosomal protein eL19 RPL19B: microarray RNA expression level
- YBL028C, ribosome biogenesis protein: microarray RNA expression level
- HEK2 (YBL032W), Hek2p: microarray RNA expression level
- RPS8A (YBL072C), 40S ribosomal protein eS8 RPS8A: microarray RNA expression level
- RPL23A (YBL087C), 60S ribosomal protein uL14 RPL23A: microarray RNA expression level
- RPL32 (YBL092W), 60S ribosomal protein eL32 RPL32: microarray RNA expression level
- RCR1 (YBR005W), Rcr1p: microarray RNA expression level
- HHT1 (YBR010W), histone H3: microarray RNA expression level
- YBR012W-A, gag protein: microarray RNA expression level
- YBR012W-B, gag-pol fusion protein: microarray RNA expression level
- RPL4A (YBR031W), 60S ribosomal protein uL4 RPL4A: microarray RNA expression level
- HMT1 (YBR034C), protein-arginine omega-N methyltransferase HMT1: microarray RNA expression level
- YRO2 (YBR054W), Yro2p: microarray RNA expression level
- BAP2 (YBR068C), branched-chain amino acid permease BAP2: chromatin immunoprecipitation-chip, cellular response to heat; microarray RNA expression level
- TAT1 (YBR069C), amino acid transporter TAT1: microarray RNA expression level
- HSP26 (YBR072W), chaperone protein HSP26: microarray RNA expression level
- TEC1 (YBR083W), Tec1p: microarray RNA expression level
- PHO3 (YBR092C), acid phosphatase PHO3: microarray RNA expression level
- PHO5 (YBR093C), acid phosphatase PHO5: microarray RNA expression level
- SUP45 (YBR143C), translation termination factor eRF1: microarray RNA expression level
- ADH5 (YBR145W), alcohol dehydrogenase ADH5: microarray RNA expression level
- AMN1 (YBR158W), Amn1p: microarray RNA expression level
- TOS1 (YBR162C), Tos1p: microarray RNA expression level
- EHT1 (YBR177C), medium-chain fatty acid ethyl ester synthase/esterase: microarray RNA expression level
- GDT1 (YBR187W), putative ribosome biosynthesis protein GDT1: microarray RNA expression level
- RPS9B (YBR189W), 40S ribosomal protein uS4 RPS9B: microarray RNA expression level
- RPL21A (YBR191W), 60S ribosomal protein eL21 RPL21A: microarray RNA expression level
- PGI1 (YBR196C), glucose-6-phosphate isomerase: microarray RNA expression level
- AAG1 (YBR238C), TORC1-signaling effector AAG1: microarray RNA expression level
- GPX2 (YBR244W), glutathione peroxidase GPX2: microarray RNA expression level
- ENP1 (YBR247C), snoRNA-binding rRNA-processing protein ENP1: microarray RNA expression level
- TSC10 (YBR265W), 3-dehydrosphinganine reductase: microarray RNA expression level
- YBR287W, uncharacterized protein: microarray RNA expression level
- PHO89 (YBR296C), Pho89p: microarray RNA expression level
- YCL020W, gag protein: microarray RNA expression level
- HIS4 (YCL030C), trifunctional histidinol dehydrogenase/phosphoribosyl-AMP cyclohydrolase/phosphoribosyl-ATP diphosphatase: microarray RNA expression level
- GLK1 (YCL040W), glucokinase: microarray RNA expression level
- PDI1 (YCL043C), protein disulfide isomerase PDI1: microarray RNA expression level
- CHA1 (YCL064C), L-serine/L-threonine ammonia-lyase CHA1: microarray RNA expression level
- CIT2 (YCR005C), citrate (Si)-synthase CIT2: microarray RNA expression level
- HSP30 (YCR021C), Hsp30p: microarray RNA expression level
- SLM5 (YCR024C), asparagine--tRNA ligase SLM5: microarray RNA expression level
- YCR087C-A, uncharacterized protein: microarray RNA expression level
- GPD1 (YDL022W), glycerol-3-phosphate dehydrogenase (NAD(+)) GPD1: microarray RNA expression level
- YDL023C: microarray RNA expression level
- BSC1 (YDL037C), Bsc1p: microarray RNA expression level
- BDF2 (YDL070W), Bdf2p: microarray RNA expression level
- RPL31A (YDL075W), 60S ribosomal protein eL31 RPL31A: microarray RNA expression level
- RPP1A (YDL081C), ribosomal protein P1 RPP1A: microarray RNA expression level
- RPL13A (YDL082W), 60S ribosomal protein eL13 RPL13A: microarray RNA expression level
- RPS16B (YDL083C), 40S ribosomal protein uS9 RPS16B: microarray RNA expression level
- RPL35B (YDL136W), 60S ribosomal protein uL29 RPL35B: microarray RNA expression level
- RPL35A (YDL191W), 60S ribosomal protein uL29 RPL35A: microarray RNA expression level
- TRM8 (YDL201W), tRNA (guanine46-N7)-methyltransferase: microarray RNA expression level
- YDL228C: microarray RNA expression level
- BRE4 (YDL231C), Bre4p: microarray RNA expression level
- RPL4B (YDR012W), 60S ribosomal protein uL4 RPL4B: microarray RNA expression level
- MRH1 (YDR033W), Mrh1p: microarray RNA expression level
- YDR034C-A, uncharacterized protein: microarray RNA expression level
- YDR034C-C, gag protein: microarray RNA expression level
- YDR034C-D, gag-pol fusion protein: microarray RNA expression level
- TPI1 (YDR050C), triose-phosphate isomerase TPI1: microarray RNA expression level
- RPS13 (YDR064W), 40S ribosomal protein uS15 RPS13: microarray RNA expression level
- IPT1 (YDR072C), inositolphosphotransferase: microarray RNA expression level
- YDR098C-A, gag protein: microarray RNA expression level
- YDR098C-B, gag-pol fusion protein: microarray RNA expression level
- VBA4 (YDR119W), Vba4p: microarray RNA expression level
- HOM2 (YDR158W), aspartate-semialdehyde dehydrogenase: microarray RNA expression level
- YDR170W-A, gag protein: microarray RNA expression level
- CCT6 (YDR188W), chaperonin-containing T-complex subunit CCT6: microarray RNA expression level
- YDR210W-A, gag protein: microarray RNA expression level
- YDR210W-B, gag-pol fusion protein: microarray RNA expression level
- ADK1 (YDR226W), adenylate kinase ADK1: microarray RNA expression level
- YDR261C-C, gag protein: microarray RNA expression level
- YDR261C-D, gag-pol fusion protein: microarray RNA expression level
- YDR261W-A, gag protein: microarray RNA expression level
- YDR261W-B, gag-pol fusion protein: microarray RNA expression level
- PMP3 (YDR276C), Pmp3p: microarray RNA expression level
- PHM6 (YDR281C), Phm6p: microarray RNA expression level
- YDR316W-A, gag protein: microarray RNA expression level
- YDR316W-B, gag-pol fusion protein: microarray RNA expression level
- HXT3 (YDR345C), hexose transporter HXT3: microarray RNA expression level
- YDR365W-A, gag protein: microarray RNA expression level
- YDR365W-B, gag-pol fusion protein: microarray RNA expression level
- MOR1 (YDR366C), Mor1p: microarray RNA expression level
- ARO10 (YDR380W), phenylpyruvate decarboxylase ARO10: microarray RNA expression level
- EFT2 (YDR385W), elongation factor 2: microarray RNA expression level
- RRP17 (YDR412W), rRNA-processing protein RRP17: microarray RNA expression level
- RPL12B (YDR418W), 60S ribosomal protein uL11 RPL12B: microarray RNA expression level
- RPS18A (YDR450W), 40S ribosomal protein uS13 RPS18A: microarray RNA expression level
- MFA1 (YDR461W), mating pheromone a: microarray RNA expression level
- SNU13 (YEL026W), RNA binding protein SNU13: microarray RNA expression level
- GLY1 (YEL046C), threonine aldolase GLY1: microarray RNA expression level
- RPL12A (YEL054C), 60S ribosomal protein uL11 RPL12A: microarray RNA expression level
- MNN1 (YER001W), alpha-1,3-mannosyltransferase MNN1: microarray RNA expression level
- PMI40 (YER003C), mannose-6-phosphate isomerase PMI40: microarray RNA expression level
- EDC2 (YER035W), Edc2p: microarray RNA expression level
- ARB1 (YER036C), ATP-binding cassette family ATPase ARB1: microarray RNA expression level
- SAH1 (YER043C), adenosylhomocysteinase: microarray RNA expression level
- HIS1 (YER055C), ATP phosphoribosyltransferase: microarray RNA expression level
- FCY2 (YER056C), purine-cytosine permease: microarray RNA expression level
- RPL34A (YER056C-A), 60S ribosomal protein eL34 RPL34A: microarray RNA expression level
- GPP2 (YER062C), glycerol-1-phosphatase GPP2: microarray RNA expression level
- RNR1 (YER070W), ribonucleotide-diphosphate reductase subunit RNR1: microarray RNA expression level
- VTC1 (YER072W), Vtc1p: microarray RNA expression level
- SER3 (YER081W), phosphoglycerate dehydrogenase SER3: microarray RNA expression level
- RPS8B (YER102W), 40S ribosomal protein eS8 RPS8B: microarray RNA expression level
- KAP123 (YER110C), karyopherin KAP123: microarray RNA expression level
- RPS26B (YER131W), 40S ribosomal protein eS26 RPS26B: microarray RNA expression level
- YER137C-A, gag protein: microarray RNA expression level
- YER138C, gag-pol fusion protein: microarray RNA expression level
- YER138W-A, uncharacterized protein: microarray RNA expression level
- FTR1 (YER145C), high-affinity iron permease FTR1: microarray RNA expression level
- YER152C, 2-aminoadipate transaminase: microarray RNA expression level
- MYG1 (YER156C), Myg1p: microarray RNA expression level
- YER159C-A, gag protein: microarray RNA expression level
- PAB1 (YER165W), polyadenylate-binding protein: microarray RNA expression level
- BMH1 (YER177W), 14-3-3 family protein BMH1: microarray RNA expression level
- YFL002W-A, gag-pol fusion protein: microarray RNA expression level
- YFL002W-B, gag protein: microarray RNA expression level
- VTC2 (YFL004W), vacuolar transporter chaperone: microarray RNA expression level
- STE2 (YFL026W), alpha-factor pheromone receptor STE2: microarray RNA expression level
- SEC53 (YFL045C), phosphomannomutase SEC53: microarray RNA expression level
- IRC7 (YFR055W), cysteine-S-conjugate beta-lyase IRC7: microarray RNA expression level
- PMA1 (YGL008C), H(+)-exporting P2-type ATPase PMA1: microarray RNA expression level
- PUF4 (YGL014W), Puf4p: microarray RNA expression level
- SCW11 (YGL028C), putative glucan endo-1,3-beta-D-glucosidase: microarray RNA expression level
- RPL30 (YGL030W), 60S ribosomal protein eL30 RPL30: microarray RNA expression level
- RPL24A (YGL031C), 60S ribosomal protein eL24 RPL24A: microarray RNA expression level
- AGA2 (YGL032C), Aga2p: microarray RNA expression level
- HNM1 (YGL077C), Hnm1p: microarray RNA expression level
- DBP3 (YGL078C), RNA-dependent ATPase DBP3: microarray RNA expression level
- PRP43 (YGL120C), DEAH-box ATP-dependent RNA helicase PRP43: microarray RNA expression level
- RPS2 (YGL123W), 40S ribosomal protein uS5 RPS2: microarray RNA expression level
- RPL1B (YGL135W), 60S ribosomal protein uL1 RPL1B: microarray RNA expression level
- VRG4 (YGL225W), GDP-mannose transporter: microarray RNA expression level
- CSE1 (YGL238W), importin-alpha export receptor: microarray RNA expression level
- GUS1 (YGL245W), glutamate--tRNA ligase GUS1: microarray RNA expression level
- VMA7 (YGR020C), H(+)-transporting V1 sector ATPase subunit F: microarray RNA expression level
- YGR027W-A, gag protein: microarray RNA expression level
- YGR027W-B, gag-pol fusion protein: microarray RNA expression level
- RPL26B (YGR034W), 60S ribosomal protein uL24 RPL26B: microarray RNA expression level
- YGR038C-A, gag protein: microarray RNA expression level
- YGR038C-B, gag-pol fusion protein: microarray RNA expression level
- YGR054W, translation initiation factor 2A: microarray RNA expression level
- PIL1 (YGR086C), lipid-binding protein PIL1: microarray RNA expression level
- PDC6 (YGR087C), indolepyruvate decarboxylase 6: microarray RNA expression level
- VAS1 (YGR094W), valine--tRNA ligase: microarray RNA expression level
- VOA1 (YGR106C), Voa1p: microarray RNA expression level
- CLB1 (YGR108W), B-type cyclin CLB1: microarray RNA expression level
- RPS23A (YGR118W), 40S ribosomal protein uS12 RPS23A: microarray RNA expression level
- PPT1 (YGR123C), protein serine/threonine phosphatase: microarray RNA expression level
- ASN2 (YGR124W), asparagine synthase (glutamine-hydrolyzing) 2: microarray RNA expression level
- TPO2 (YGR138C), spermine transporter: microarray RNA expression level
- SKN1 (YGR143W), beta-glucan synthesis-associated protein SKN1: microarray RNA expression level
- RPL24B (YGR148C), 60S ribosomal protein eL24 RPL24B: microarray RNA expression level
- CYS4 (YGR155W), cystathionine beta-synthase CYS4: microarray RNA expression level
- CHO2 (YGR157W), phosphatidylethanolamine N-methyltransferase: microarray RNA expression level
- NSR1 (YGR159C), Nsr1p: microarray RNA expression level
- YGR160W: microarray RNA expression level
- YGR161C-C, gag protein: microarray RNA expression level
- YGR161C-D, gag-pol fusion protein: microarray RNA expression level
- YGR161W-A, gag protein: microarray RNA expression level
- YGR161W-B, gag-pol fusion protein: microarray RNA expression level
- YGR161W-C, uncharacterized protein: chromatin immunoprecipitation-chip, cellular response to heat
- TIF4631 (YGR162W), translation initiation factor eIF4G: microarray RNA expression level
- ERG1 (YGR175C), squalene monooxygenase: microarray RNA expression level
- ATF2 (YGR177C), alcohol O-acetyltransferase: microarray RNA expression level
- HGH1 (YGR187C), Hgh1p: microarray RNA expression level
- HIP1 (YGR191W), histidine permease: microarray RNA expression level
- RPS0A (YGR214W), 40S ribosomal protein uS2 RPS0A: chromatin immunoprecipitation-chip, cellular response to heat; microarray RNA expression level
- YHB1 (YGR234W), flavohemoglobin: microarray RNA expression level
- PFK1 (YGR240C), 6-phosphofructokinase subunit alpha: microarray RNA expression level
- ENO1 (YGR254W), phosphopyruvate hydratase ENO1: microarray RNA expression level
- YGR259C: microarray RNA expression level
- TNA1 (YGR260W), Tna1p: microarray RNA expression level
- SCW4 (YGR279C), putative family 17 glucosidase: microarray RNA expression level
- RPL14B (YHL001W), 60S ribosomal protein eL14 RPL14B: microarray RNA expression level
- RPS20 (YHL015W), 40S ribosomal protein uS10 RPS20: microarray RNA expression level
- RPL8A (YHL033C), 60S ribosomal protein eL8 RPL8A: microarray RNA expression level
- YHL050C, uncharacterized protein: microarray RNA expression level
- GPA1 (YHR005C), guanine nucleotide-binding protein subunit alpha: microarray RNA expression level
- RPL27A (YHR010W), 60S ribosomal protein eL27 RPL27A: microarray RNA expression level
- ARG4 (YHR018C), argininosuccinate lyase ARG4: microarray RNA expression level
- PCL5 (YHR071W), Pcl5p: microarray RNA expression level
- GAR1 (YHR089C), H/ACA snoRNP pseudouridylase subunit GAR1: microarray RNA expression level
- FUR1 (YHR128W), uracil phosphoribosyltransferase: microarray RNA expression level
- ARO9 (YHR137W), aromatic-amino-acid:2-oxoglutarate transaminase: microarray RNA expression level
- RPL42B (YHR141C), 60S ribosomal protein eL42 RPL42B: microarray RNA expression level
- DSE2 (YHR143W), Dse2p: microarray RNA expression level
- MPC2 (YHR162W), mitochondrial pyruvate carrier: microarray RNA expression level
- ENO2 (YHR174W), phosphopyruvate hydratase ENO2: microarray RNA expression level
- OYE2 (YHR179W), NADPH dehydrogenase: microarray RNA expression level
- EGD2 (YHR193C), Egd2p: microarray RNA expression level
- RPS4B (YHR203C), 40S ribosomal protein eS4 RPS4B: microarray RNA expression level
- YHR214C-B, gag-pol fusion protein: microarray RNA expression level
- YHR214C-C, gag protein: microarray RNA expression level
- PHO12 (YHR215W), acid phosphatase PHO12: microarray RNA expression level
- IMD2 (YHR216W), IMP dehydrogenase IMD2: microarray RNA expression level
- FAA3 (YIL009W), long-chain fatty acid-CoA ligase FAA3: microarray RNA expression level
- BAR1 (YIL015W), aspartyl protease BAR1: microarray RNA expression level
- SYG1 (YIL047C), Syg1p: microarray RNA expression level
- RPL34B (YIL052C), 60S ribosomal protein eL34 RPL34B: microarray RNA expression level
- GPP1 (YIL053W), glycerol-1-phosphatase GPP1: microarray RNA expression level
- YIL060W, uncharacterized protein: microarray RNA expression level
- QDR2 (YIL121W), cation transporter: microarray RNA expression level
- SIM1 (YIL123W), putative glucosidase SIM1: microarray RNA expression level
- RPL16A (YIL133C), 60S ribosomal protein uL13 RPL16A: microarray RNA expression level
- TPM2 (YIL138C), tropomyosin TPM2: microarray RNA expression level
- STS1 (YIR011C), Sts1p: microarray RNA expression level
- VTC4 (YJL012C), Vtc4p: microarray RNA expression level
- MAD3 (YJL013C), Mad3p: microarray RNA expression level
- YJL107C, uncharacterized protein: chromatin immunoprecipitation-chip, cellular response to heat
- PHO86 (YJL117W), Pho86p: microarray RNA expression level
- TIF2 (YJL138C), translation initiation factor eIF4A: microarray RNA expression level
- CIS3 (YJL158C), Cis3p: microarray RNA expression level
- RPL17B (YJL177W), 60S ribosomal protein uL22 RPL17B: microarray RNA expression level
- RPS22A (YJL190C), 40S ribosomal protein uS8 RPS22A: microarray RNA expression level
- YJR015W, uncharacterized protein: microarray RNA expression level
- ILV3 (YJR016C), dihydroxy-acid dehydratase ILV3: microarray RNA expression level
- YJR026W, gag protein: microarray RNA expression level
- YJR027W, gag-pol fusion protein: microarray RNA expression level
- YJR028W, gag protein: microarray RNA expression level
- YJR029W, gag-pol fusion protein: microarray RNA expression level
- ANB1 (YJR047C), translation elongation factor eIF-5A: microarray RNA expression level
- CCT5 (YJR064W), chaperonin-containing T-complex subunit CCT5: microarray RNA expression level
- LIA1 (YJR070C), deoxyhypusine monooxygenase: microarray RNA expression level
- TMH11 (YJR085C), Tmh11p: microarray RNA expression level
- RPS5 (YJR123W), 40S ribosomal protein uS7 RPS5: microarray RNA expression level
- BAT2 (YJR148W), branched-chain-amino-acid transaminase BAT2: microarray RNA expression level
- AUR1 (YKL004W), inositol phosphorylceramide synthase: microarray RNA expression level
- LAC1 (YKL008C), sphingosine N-acyltransferase LAC1: microarray RNA expression level
- MAE1 (YKL029C), malate dehydrogenase (oxaloacetate-decarboxylating): microarray RNA expression level
- YKL030W: microarray RNA expression level
- PHD1 (YKL043W), Phd1p: microarray RNA expression level
- TMA19 (YKL056C), Tma19p: microarray RNA expression level
- FBA1 (YKL060C), fructose-bisphosphate aldolase FBA1: microarray RNA expression level
- VMA5 (YKL080W), H(+)-transporting V1 sector ATPase subunit C: microarray RNA expression level
- CWP1 (YKL096W), Cwp1p: microarray RNA expression level
- CWP2 (YKL096W-A), Cwp2p: microarray RNA expression level
- OAC1 (YKL120W), Oac1p: microarray RNA expression level
- GPM1 (YKL152C), phosphoglycerate mutase GPM1: microarray RNA expression level
- RPS27A (YKL156W), 40S ribosomal protein eS27 RPS27A: microarray RNA expression level
- RPL17A (YKL180W), 60S ribosomal protein uL22 RPL17A: microarray RNA expression level
- PRS1 (YKL181W), ribose phosphate diphosphokinase subunit PRS1: microarray RNA expression level
- FAS1 (YKL182W), tetrafunctional fatty acid synthase subunit FAS1: microarray RNA expression level
- URA1 (YKL216W), dihydroorotate dehydrogenase: microarray RNA expression level
- PRY2 (YKR013W), sterol-binding protein: microarray RNA expression level
- DID2 (YKR035W-A), Did2p: microarray RNA expression level
- UTH1 (YKR042W), SUN family protein UTH1: microarray RNA expression level
- TIF1 (YKR059W), translation initiation factor eIF4A: microarray RNA expression level
- PTR2 (YKR093W), Ptr2p: microarray RNA expression level
- RPL8B (YLL045C), 60S ribosomal protein eL8 RPL8B: microarray RNA expression level
- RPL15A (YLR029C), 60S ribosomal protein eL15 RPL15A: microarray RNA expression level
- YLR035C-A, gag-pol fusion protein: microarray RNA expression level
- PDC1 (YLR044C), indolepyruvate decarboxylase 1: microarray RNA expression level
- RPS0B (YLR048W), 40S ribosomal protein uS2 RPS0B: microarray RNA expression level
- BUD28 (YLR062C), Dubious open reading frame; unlikely to encode a functional protein, based on available experimental and comparative sequence data; not conserved in closely related Saccharomyces species; 98% of ORF overlaps the verified gene RPL22A; diploid mutant displays a weak budding pattern phenotype in a systematic assay: microarray RNA expression level
- AHP1 (YLR109W), thioredoxin peroxidase AHP1: microarray RNA expression level
- CCW12 (YLR110C), Ccw12p: microarray RNA expression level
- YPS1 (YLR120C), aspartyl protease: microarray RNA expression level
- PDC5 (YLR134W), indolepyruvate decarboxylase 5: microarray RNA expression level
- YLR157C-A, gag protein: microarray RNA expression level
- YLR157C-B, gag-pol fusion protein: microarray RNA expression level
- NOP56 (YLR197W), snoRNP complex protein NOP56: microarray RNA expression level
- FRE1 (YLR214W), ferric/cupric-chelate reductase: microarray RNA expression level
- YLR227W-A, gag protein: microarray RNA expression level
- YLR227W-B, gag-pol fusion protein: microarray RNA expression level
- MAP1 (YLR244C), methionine aminopeptidase MAP1: microarray RNA expression level
- YEF3 (YLR249W), translation elongation factor EF-3: microarray RNA expression level
- YLR256W-A, gag protein: microarray RNA expression level
- CTS1 (YLR286C), chitinase: microarray RNA expression level
- ACO1 (YLR304C), aconitate hydratase ACO1: microarray RNA expression level
- YLR339C: microarray RNA expression level
- RPP0 (YLR340W), 60S ribosomal protein uL10 RPP0: microarray RNA expression level
- DIC1 (YLR348C), Dic1p: microarray RNA expression level
- ILV5 (YLR355C), ketol-acid reductoisomerase: microarray RNA expression level
- ELO3 (YLR372W), fatty acid elongase ELO3: microarray RNA expression level
- YLR410W-A, gag protein: microarray RNA expression level
- INA1 (YLR413W), Ina1p: microarray RNA expression level
- DIF1 (YLR437C), Dif1p: microarray RNA expression level
- CAR2 (YLR438W), ornithine-oxo-acid transaminase: microarray RNA expression level
- RPS1A (YLR441C), 40S ribosomal protein eS1 RPS1A: microarray RNA expression level
- RPL6B (YLR448W), 60S ribosomal protein eL6 RPL6B: microarray RNA expression level
- SST2 (YLR452C), GTPase-activating protein SST2: microarray RNA expression level
- YRF1-4 (YLR466W), Y' element ATP-dependent helicase protein 1 copy 4: microarray RNA expression level
- YML039W, gag-pol fusion protein: microarray RNA expression level
- YML040W, gag protein: microarray RNA expression level
- YML045W, gag-pol fusion protein: microarray RNA expression level
- YML045W-A, gag protein: microarray RNA expression level
- IMD4 (YML056C), IMP dehydrogenase IMD4: microarray RNA expression level
- RPS1B (YML063W), 40S ribosomal protein eS1 RPS1B: microarray RNA expression level
- RPL6A (YML073C), 60S ribosomal protein eL6 RPL6A: microarray RNA expression level
- PHO84 (YML123C), phosphate transporter PHO84: microarray RNA expression level
- PLB2 (YMR006C), lysophospholipase: microarray RNA expression level
- ERG5 (YMR015C), C-22 sterol desaturase: microarray RNA expression level
- CCS1 (YMR038C), copper chaperone CCS1: microarray RNA expression level
- YMR045C, gag-pol fusion protein: microarray RNA expression level
- YMR046C, gag protein: microarray RNA expression level
- YMR046W-A: microarray RNA expression level
- YMR050C, gag-pol fusion protein: microarray RNA expression level
- YMR051C, gag protein: microarray RNA expression level
- ASC1 (YMR116C), 40S ribosomal protein RACK1 ASC1: microarray RNA expression level
- ADE17 (YMR120C), bifunctional phosphoribosylaminoimidazolecarboxamide formyltransferase/IMP cyclohydrolase ADE17: microarray RNA expression level
- RPL15B (YMR121C), 60S ribosomal protein eL15 RPL15B: microarray RNA expression level
- RRB1 (YMR131C), ribosome biosynthesis protein RRB1: microarray RNA expression level
- RPL13B (YMR142C), 60S ribosomal protein eL13 RPL13B: microarray RNA expression level
- NDE1 (YMR145C), NADH-ubiquinone reductase (H(+)-translocating) NDE1: microarray RNA expression level
- YMR173W-A: microarray RNA expression level
- SPG5 (YMR191W), Spg5p: microarray RNA expression level
- PFK2 (YMR205C), 6-phosphofructokinase subunit beta: microarray RNA expression level
- GUA1 (YMR217W), GMP synthase (glutamine-hydrolyzing): microarray RNA expression level
- RPL20A (YMR242C), 60S ribosomal protein eL20 RPL20A: microarray RNA expression level
- ZRC1 (YMR243C), Zn(2+) transporter ZRC1: microarray RNA expression level
- HOR7 (YMR251W-A), Hor7p: microarray RNA expression level
- RSN1 (YMR266W), Rsn1p: microarray RNA expression level
- ADH2 (YMR303C), alcohol dehydrogenase ADH2: microarray RNA expression level
- SCW10 (YMR305C), putative family 17 glucosidase: microarray RNA expression level
- GAS1 (YMR307W), 1,3-beta-glucanosyltransferase GAS1: microarray RNA expression level
- NIP1 (YMR309C), translation initiation factor eIF3 core subunit c: microarray RNA expression level
- NCE103 (YNL036W), carbonate dehydratase NCE103: microarray RNA expression level
- YNL054W-A, gag protein: microarray RNA expression level
- SUN4 (YNL066W), putative glucosidase SUN4: microarray RNA expression level
- RPL16B (YNL069C), 60S ribosomal protein uL13 RPL16B: microarray RNA expression level
- RPS7B (YNL096C), 40S ribosomal protein eS7 RPS7B: microarray RNA expression level
- YNL146W, uncharacterized protein: microarray RNA expression level
- SSB2 (YNL209W), Hsp70 family ATPase SSB2: microarray RNA expression level
- ATG2 (YNL242W), Atg2p: microarray RNA expression level
- TOF1 (YNL273W), Tof1p: microarray RNA expression level
- YNL284C-A, gag protein: microarray RNA expression level
- YNL284C-B, gag-pol fusion protein: microarray RNA expression level
- TOS6 (YNL300W), Tos6p: microarray RNA expression level
- EGT2 (YNL327W), Egt2p: microarray RNA expression level
- YOL014W, uncharacterized protein: microarray RNA expression level
- TAT2 (YOL020W), aromatic amino acid transmembrane transporter TAT2: microarray RNA expression level
- RPP2A (YOL039W), ribosomal protein P2 RPP2A: microarray RNA expression level
- RPS15 (YOL040C), 40S ribosomal protein uS19 RPS15: microarray RNA expression level
- ARG1 (YOL058W), argininosuccinate synthase: microarray RNA expression level
- ADH1 (YOL086C), alcohol dehydrogenase ADH1: microarray RNA expression level
- YOL103W-A, gag protein: microarray RNA expression level
- YOL103W-B, gag-pol fusion protein: microarray RNA expression level
- WSC3 (YOL105C), Wsc3p: microarray RNA expression level
- ZEO1 (YOL109W), Zeo1p: microarray RNA expression level
- RPL18A (YOL120C), 60S ribosomal protein eL18 RPL18A: microarray RNA expression level
- RPS19A (YOL121C), 40S ribosomal protein eS19 RPS19A: microarray RNA expression level
- MDH2 (YOL126C), malate dehydrogenase MDH2: microarray RNA expression level
- RIB4 (YOL143C), lumazine synthase RIB4: microarray RNA expression level
- ENB1 (YOL158C), Enb1p: microarray RNA expression level
- AKR2 (YOR034C), putative palmitoyltransferase AKR2: microarray RNA expression level
- STD1 (YOR047C), Std1p: microarray RNA expression level
- RPL3 (YOR063W), 60S ribosomal protein uL3 RPL3: microarray RNA expression level
- RKI1 (YOR095C), ribose-5-phosphate isomerase RKI1: microarray RNA expression level
- YOR142W-B, gag-pol fusion protein: microarray RNA expression level
- YOR192C-A, gag protein: microarray RNA expression level
- YOR192C-B, gag-pol fusion protein: microarray RNA expression level
- DED1 (YOR204W), DEAD-box ATP-dependent RNA helicase DED1: microarray RNA expression level
- YOR225W: microarray RNA expression level
- WTM1 (YOR230W), transcriptional modulator: microarray RNA expression level
- RPL33B (YOR234C), 60S ribosomal protein eL33 RPL33B: microarray RNA expression level
- RDL1 (YOR285W), thiosulfate sulfurtransferase RDL1: microarray RNA expression level
- FIT2 (YOR382W), Fit2p: microarray RNA expression level
- FIT3 (YOR383C), Fit3p: microarray RNA expression level
- YOR385W, uncharacterized protein: microarray RNA expression level
- CIP1 (YPL014W), Cip1p: microarray RNA expression level
- VTC3 (YPL019C), vacuolar transporter chaperone: microarray RNA expression level
- PMA2 (YPL036W), H(+)-exporting P2-type ATPase PMA2: microarray RNA expression level
- DIG1 (YPL049C), Dig1p: microarray RNA expression level
- RPL5 (YPL131W), 60S ribosomal protein uL18 RPL5: microarray RNA expression level
- SVS1 (YPL163C), Svs1p: microarray RNA expression level
- RPL1A (YPL220W), 60S ribosomal protein uL1 RPL1A: microarray RNA expression level
- FAS2 (YPL231W), trifunctional fatty acid synthase subunit FAS2: microarray RNA expression level
- YPL238C: microarray RNA expression level
- CIN2 (YPL241C), GTPase-activating protein CIN2: chromatin immunoprecipitation-chip, cellular response to heat
- RPL36B (YPL249C-A), 60S ribosomal protein eL36 RPL36B: microarray RNA expression level
- YPL257W-A, gag protein: microarray RNA expression level
- YPL257W-B, gag-pol fusion protein: microarray RNA expression level
- DIP5 (YPL265W), dicarboxylic amino acid permease: microarray RNA expression level
- SAM4 (YPL273W), S-adenosylmethionine-homocysteine S-methyltransferase SAM4: microarray RNA expression level
- TIF6 (YPR016C), translation initiation factor 6: microarray RNA expression level
- TIF5 (YPR041W), translation initiation factor eIF5: microarray RNA expression level
- YPR137C-B, gag-pol fusion protein: microarray RNA expression level
- YPR158W-B, gag-pol fusion protein: microarray RNA expression level
